iCstr1054FB23 (BioModels MODEL2304270001): Atrazine degradation
Organism: Corynebacterium striatum
2 reactions and 1 gene.

1. Urea carboxylase (UREASE), EC 6.3.4.6
   ATP + Bicarbonate + Urea <-> ADP + Allophanate + H+ + Phosphate  (default)

2. Allophanate hydrolase (ALPHNH), EC 3.5.1.54
   Allophanate + H2O + 3 H+ -> 2 CO2 + 2 Ammonium  (default)
   Genes: I6I11_12595